Organism: Prochlorococcus marinus (strain MIT 9211)

Sub-pathway: D-glyceraldehyde 3-phosphate and glycerone phosphate from D-glucose
Step 2 of 4: Glucose-6-phosphate isomerase, gene pgi (P9211_08741), UniProt A9BAE3, EC 5.3.1.9
  alpha-D-glucose 6-phosphate = beta-D-fructose 6-phosphate [RHEA:11816]
  Location: Cytoplasm
  Evidence for the pathway: by sequence model

Sub-pathway: D-glyceraldehyde 3-phosphate from glycerone phosphate
Step 1 of 1: Triosephosphate isomerase, gene tpiA (P9211_09381), UniProt A9BAK7, EC 5.3.1.1
  D-glyceraldehyde 3-phosphate = dihydroxyacetone phosphate [RHEA:18585]
  Location: Cytoplasm
  Function: Involved in the gluconeogenesis. Catalyzes stereospecifically the conversion of dihydroxyacetone phosphate (DHAP) to D-glyceraldehyde-3-phosphate (G3P).
  Evidence for the pathway: by sequence model

Sub-pathway: pyruvate from D-glyceraldehyde 3-phosphate
Step 2 of 5: Phosphoglycerate kinase, gene pgk (P9211_02131), UniProt A9BDF8, EC 2.7.2.3
  (2R)-3-phosphoglycerate + ATP = (2R)-3-phospho-glyceroyl phosphate + ADP [RHEA:14801]
  Location: Cytoplasm
  Evidence for the pathway: by sequence model
Step 4 of 5: Enolase, gene eno (P9211_02271), UniProt A9BDH2, EC 4.2.1.11
  (2R)-2-phosphoglycerate = phosphoenolpyruvate + H2O [RHEA:10164]
  Cofactors: Mg(2+)
  Location: Cytoplasm. Secreted. Cell surface
  Evidence for the pathway: by sequence model

Pathway: glycolysis (carbohydrate degradation) in Prochlorococcus marinus (strain MIT 9211).
